fumagillin
Caenorhabditis elegans, Comparative Toxicogenomics Database, MeSH C026211

Fumagillin results in decreased activity of protein:
- map-2 (PMID 15474045)
